Organism: Homo sapiens
Location: Cell membrane; Multi-pass membrane protein
General function: Involved in G-protein coupled receptor protein signaling pathway
Specific function: Receptor for thyrothropin. Plays a central role in controlling thyroid cell metabolism. The activity of this receptor is mediated by G proteins which activate adenylate cyclase. Also acts as a receptor for thyrostimulin (GPA2+GPB5)
Domains: 7tm_1 (PF00001)

## Associated metabolites
Cyclic AMP

## Gene Ontology
Component: intrinsic to membrane; membrane part; integral to membrane; cell part
Function: protein-hormone receptor activity; g-protein coupled receptor activity; transmembrane receptor activity; receptor activity; molecular transducer activity; signal transducer activity
Process: signaling; signaling pathway; cell surface receptor linked signaling pathway; g-protein coupled receptor protein signaling pathway

## References
PMID 12508121, PMID 2558651, PMID 2610690, PMID 2302212, PMID 2293030, PMID 1530609, PMID 11502179, PMID 12045258, PMID 15775968, PMID 8747461, PMID 11887032, PMID 12593721, PMID 12930595, PMID 10870027, PMID 1955520, PMID 8413627, PMID 7508946, PMID 8045989, PMID 7989485, PMID 7920658, PMID 7556878, PMID 7800007, PMID 7528344, PMID 7647578, PMID 7488864, PMID 8636266, PMID 8964822, PMID 8954020, PMID 9062474, PMID 9100579, PMID 9253356, PMID 9329388, PMID 9360555, PMID 9398746, PMID 9185526, PMID 9294132, PMID 9349581, PMID 9589634, PMID 9854118, PMID 10199795, PMID 10487707, PMID 10037070, PMID 10560955, PMID 11022192, PMID 10651846, PMID 10720030, PMID 10852462, PMID 10946859, PMID 11095460, PMID 11127522, PMID 11081252, PMID 11128715, PMID 11201847, PMID 11517004, PMID 11549687, PMID 11434721, PMID 11442002, PMID 12213664, PMID 12050212, PMID 12589819, PMID 12788902, PMID 14759073, PMID 14725684, PMID 15163335, PMID 15531543

Protein: Thyrotropin receptor (gene TSHR, UniProt P16473, HMDBP02134, locus 14q31); also called TSH-R, Thyroid-stimulating hormone receptor